Participants:
- 5-methyl-UTP [TTP(4−)] (outside): CHEBI:63527; formula C10H13N2O15P3, charge -4; SMILES Cc1cn([C@@H]2O[C@H](COP(=O)([O-])OP(=O)([O-])OP(=O)([O-])[O-])[C@@H](O)[C@H]2O)c(=O)[nH]c1=O
- UTP [UTP(4−)] (inside): CHEBI:46398; formula C9H11N2O15P3, charge -4; SMILES O=c1ccn([C@@H]2O[C@H](COP(=O)([O-])OP(=O)([O-])OP(=O)([O-])[O-])[C@@H](O)[C@H]2O)c(=O)[nH]1
- 5-methyl-UTP [TTP(4−)] (inside): CHEBI:63527; formula C10H13N2O15P3, charge -4; SMILES Cc1cn([C@@H]2O[C@H](COP(=O)([O-])OP(=O)([O-])OP(=O)([O-])[O-])[C@@H](O)[C@H]2O)c(=O)[nH]c1=O
- UTP [UTP(4−)] (outside): CHEBI:46398; formula C9H11N2O15P3, charge -4; SMILES O=c1ccn([C@@H]2O[C@H](COP(=O)([O-])OP(=O)([O-])OP(=O)([O-])[O-])[C@@H](O)[C@H]2O)c(=O)[nH]1
Reaction SMILES (left to right): CC1=CN([C@@H]2O[C@H](COP(=O)([O-])OP(=O)([O-])OP(=O)([O-])[O-])[C@@H](O)[C@H]2O)C(=O)NC1=O.O=C1C=CN([C@@H]2O[C@H](COP(=O)([O-])OP(=O)([O-])OP(=O)([O-])[O-])[C@@H](O)[C@H]2O)C(=O)N1>>CC1=CN([C@@H]2O[C@H](COP(=O)([O-])OP(=O)([O-])OP(=O)([O-])[O-])[C@@H](O)[C@H]2O)C(=O)NC1=O.O=C1C=CN([C@@H]2O[C@H](COP(=O)([O-])OP(=O)([O-])OP(=O)([O-])[O-])[C@@H](O)[C@H]2O)C(=O)N1
Status: approved, transport across a membrane, chemically balanced.

Enzymes curated in Swiss-Prot (5 proteins, 5 organisms):
- Homo sapiens (Human): SLC25A33, Solute carrier family 25 member 33 (Q9BSK2; experimental; PMID:25320081)
- Saccharomyces cerevisiae (strain ATCC 204508 / S288c) (Baker's yeast): RIM2, Mitochondrial pyrimidine nucleotide transporter RIM2 (P38127; experimental; PMID:16194150)
- Bos taurus (Bovine): SLC25A33, Solute carrier family 25 member 33 (Q1LZB3; by similarity)
- Mus musculus (Mouse): Slc25a33, Solute carrier family 25 member 33 (Q3TZX3; by similarity)
- Schizosaccharomyces pombe (strain 972 / ATCC 24843) (Fission yeast): rim2, Mitochondrial carrier protein rim2 (Q9P6L7; by similarity)

Literature: PMID:25320081

These participants make up RHEA:73523: 5-methyl-UTP(out) + UTP(in) = 5-methyl-UTP(in) + UTP(out)
